Caption: Biosynthetic levulinic acid-production pathways proposed and/or assembled in vivo to enable production in microbial cells. The pathways depicted in the picture include those already assembled in vivo (in blue) and those identified by metabolic retrobiosynthesis (in green, red and yellow). Detailed identification of the enzymes involved in the different steps is provided in . Enzymatic steps are numbered to match the enzymes detailed in . Lumped reactions (involving multiple enzymatic steps) are depicted in dashed lines. For the pathways depicted in blue, one route starts with a β-ketoadipyl-CoA thiolase (1) and a 3-oxoadipyl-CoA transferase (2) and the other route entails the synthesis of protocatechuic acid (PCA) (4) and a dearomatization pathway (5), with both ending with a 3-oxoadipic acid decarboxylase (3). The red pathway entails an aldolase (7) and a series of redox reactions (8), while the green pathway starts with either a D-ALA transaminase (9) or a glutamate semialdehyde aminomutase (11) to yield 4,5-diaminovaleric acid, which is deaminated to LA by diaminovaleric ammonia lyase (10). The yellow pathway includes a 4-amino valeric aminomutase (12) and a 4-aminovaleric transaminase (13).
Paper: Implementation of Synthetic Pathways to Foster Microbe-Based Production of Non-Naturally Occurring Carboxylic Acids and Derivatives. Ana Vila-Santa, et al. J Fungi (Basel). 2021 Dec;7(12):1020. PMC8706239, F5
Pathway figure: Implementation of Synthetic Pathways to Foster Microbe-Based Production of Non-Naturally Occurring Carboxylic Acids and Derivatives
